SpiA-WhcA regulon
Corynebacterium glutamicum ATCC 13032, Abasy Atlas

Repressed targets (10):
- nrtR (cg1218), ADP-ribose pyrophosphatase: weak evidence
- cg1215, nicotinate-nucleotide pyrophosphorylase: weak evidence
- cg0404, nitroreductase: weak evidence
- nadA (cg1216), quinolinate synthetase: weak evidence
- trxB (cg3422), thioredoxin reductase: weak evidence
- cg3405: weak evidence
- cg3423, thioredoxin: weak evidence
- cg1214, cysteine sulfinate desulfinase/cysteine desulfurase: weak evidence
- cg2342: weak evidence
- cg3424, N-acetymuramyl-L-alanine amidase: weak evidence
